EC 3.1.6.16: monomethyl-sulfatase

Class: Hydrolases (EC 3.-.-.-) > Acting on ester bonds (EC 3.1.-.-) > Sulfuric ester hydrolases (EC 3.1.6.-)
Reaction catalysed:
- monomethyl sulfate + H2O = methanol + sulfate + H(+)
Rhea reactions: monomethyl sulfate + H2O = methanol + sulfate + H(+) (RHEA:14221)
Comments:
- Highly specific; does not act on monoethyl sulfate, monoisopropyl sulfate or monododecyl sulfate.
